Sptssa, serine palmitoyltransferase, small subunit A (Rattus norvegicus)
============================================================

Lipid-related gene in the LIPID MAPS Proteome Database (LMP013595). Gene ID 500651. UniProt Q4G019.

Synonyms: Ssspta;
Map Location: 6q23
Function: Stimulates the activity of serine palmitoyltransferase (SPT). The composition of the serine palmitoyltransferase (SPT) complex determines the substrate preference. The SPTLC1-SPTLC2- SPTSSA complex shows a strong preference for C16-CoA substrate, while the SPTLC1-SPTLC3-SPTSSA isozyme uses both C14-CoA and C16- CoA as substrates, with a slight preference for C14-CoA (By similarity)
Pathway: Lipid metabolism; sphingolipid metabolism.
Similarity: Belongs to the SPTSS family. SPTSSA subfamily
Subcellular Location: Endoplasmic reticulum membrane {ECO:0000305}; Multi-pass membrane protein .
Subunit: Interacts with SPTLC1; the interaction is direct. Component of the serine palmitoyltransferase (SPT) complex, composed of SPTLC1, either SPTLC2 or SPTLC3, and either SPTSSA or SPTSSB (By similarity)
GO function: serine C-palmitoyltransferase activity (IEA)
GO process: sphingolipid metabolic process (IEA)
GO component: integral component of membrane (IEA); serine C-palmitoyltransferase complex (ISS)
Domains: Small subunit of serine palmitoyltransferase-like